Virtual Cell model, repository ChrisAlexNorman/SynaSim: Two_Clusters_200nm_channels_sim-8

cloned from 'Two Clusters Master' owned by user cnorman
cloned from 'Model 2 - two clusters' owned by user Mendonca_et_al_2022
cloned from 'Model 2 - two clusters' owned by user SnFr_project1
cloned from 'Nat_Comm_project' owned by user virtual_synapse
cloned from 'CaM_project_11' owned by user yuliatimka_1_001
cloned from 'CaM_project_7' owned by user Volynski_1_001
cloned from 'CaM_project_6' owned by user yuliatimka_1_001
cloned from 'PCD_004_Gauss_pump1' owned by user Volynski_1_001
cloned from 'PCD_003_NL_pump1' owned by user yuliatimka_1_001
cloned from 'PCD_003_NL_pump1' owned by user Volynski_1_001
cloned from 'PCD_001' owned by user Volynski
cloned from '!Test model 1' owned by user yuliatimka

Compartments: extracellular; cytosol; Membrane

Species
- CaNrCaNrCaCrCaCr [cytosol]: initial (5.41E-9 * CaM1_initial)
- CaEnB2 [cytosol]: initial 16.551
- CaNrCaNrCaCtCr [cytosol]: initial (5.63E-8 * CaM1_initial)
- ATPCa [cytosol]: initial 0.014
- CaEnB1 [cytosol]: initial 10.304
- EnB2 [cytosol]: initial 78.449
- NtNtCtCt [cytosol]: initial (0.996 * CaM1_initial)
- CaNtNrCtCt [cytosol]: initial (4.79E-4 * CaM1_initial)
- NtNtCaCtCr [cytosol]: initial (0.00322 * CaM1_initial)
- pump [Membrane]: initial (z < 0.415)
- NtNtCaCrCaCr [cytosol]: initial (3.09E-4 * CaM1_initial)
- ATP [cytosol]: initial 57.986
- Ca [cytosol]: initial 0.05
- CaNrCaNrCtCt [cytosol]: initial (1.74E-5 * CaM1_initial)
- CaNtNrCaCrCaCr [cytosol]: initial (1.49E-7 * CaM1_initial)
- CaNtNrCaCtCr [cytosol]: initial (1.55E-6 * CaM1_initial)
- EnB1 [cytosol]: initial 84.696
- Ca_extracellular [extracellular]: initial 0
- ntntctct [cytosol]: initial ((0.996 * (((x ^ 2.0) + (y ^ 2.0) + (z ^ 2.0)) >= 0.0841) * (z < 0.245) * mem1 * CaM2_initial) + (0.996 * (z >= 0.245) * mem2 * CaM2_initial))
- Cantnrctct [cytosol]: initial ((4.79E-4 * (((x ^ 2.0) + (y ^ 2.0) + (z ^ 2.0)) >= 0.0841) * (z < 0.245) * mem1 * CaM2_initial) + (4.79E-4 * (z >= 0.245) * mem2 * CaM2_initial))
- ntntCactcr [cytosol]: initial ((0.00322 * (((x ^ 2.0) + (y ^ 2.0) + (z ^ 2.0)) >= 0.0841) * (z < 0.245) * mem1 * CaM2_initial) + (0.00322 * (z >= 0.245) * mem2 * CaM2_initial))
- CanrCanrctct [cytosol]: initial ((1.74E-5 * (((x ^ 2.0) + (y ^ 2.0) + (z ^ 2.0)) >= 0.0841) * (z < 0.245) * mem1 * CaM2_initial) + (1.74E-5 * (z >= 0.245) * mem2 * CaM2_initial))
- CantnrCactcr [cytosol]: initial ((1.55E-6 * (((x ^ 2.0) + (y ^ 2.0) + (z ^ 2.0)) >= 0.0841) * (z < 0.245) * mem1 * CaM2_initial) + (1.55E-6 * (z >= 0.245) * mem2 * CaM2_initial))
- ntntCacrCacr [cytosol]: initial ((3.09E-4 * (((x ^ 2.0) + (y ^ 2.0) + (z ^ 2.0)) >= 0.0841) * (z < 0.245) * mem1 * CaM2_initial) + (3.09E-4 * (z >= 0.245) * mem2 * CaM2_initial))
- CanrCanrCactcr [cytosol]: initial ((5.63E-8 * (((x ^ 2.0) + (y ^ 2.0) + (z ^ 2.0)) >= 0.0841) * (z < 0.245) * mem1 * CaM2_initial) + (5.63E-8 * (z >= 0.245) * mem2 * CaM2_initial))
- CantnrCacrCacr [cytosol]: initial ((1.49E-7 * (((x ^ 2.0) + (y ^ 2.0) + (z ^ 2.0)) >= 0.0841) * (z < 0.245) * mem1 * CaM2_initial) + (1.49E-7 * (z >= 0.245) * mem2 * CaM2_initial))
- CanrCanrCacrCacr [cytosol]: initial ((5.41E-9 * (((x ^ 2.0) + (y ^ 2.0) + (z ^ 2.0)) >= 0.0841) * (z < 0.245) * mem1 * CaM2_initial) + (5.41E-9 * mem2 * CaM2_initial * (z >= 0.245)))
- CaChC1PQ1_Membrane [Membrane]: initial ((x >= (xC1PQ1 - (0.5 * dC1PQ1))) * (x <= (xC1PQ1 + (0.5 * dC1PQ1))) * (y >= (yC1PQ1 - (0.5 * dC1PQ1))) * (y <= (yC1PQ1 + (0.5 * dC1PQ1))) * (z >= 0.42))
- CaChC1PQ2_Membrane [Membrane]: initial ((x >= (xC1PQ2 - (0.5 * dC1PQ2))) * (x <= (xC1PQ2 + (0.5 * dC1PQ2))) * (y >= (yC1PQ2 - (0.5 * dC1PQ2))) * (y <= (yC1PQ2 + (0.5 * dC1PQ2))) * (z >= 0.42))
- CaChC1PQ3_Membrane [Membrane]: initial ((x >= (xC1PQ3 - (0.5 * dC1PQ3))) * (x <= (xC1PQ3 + (0.5 * dC1PQ3))) * (y >= (yC1PQ3 - (0.5 * dC1PQ3))) * (y <= (yC1PQ3 + (0.5 * dC1PQ3))) * (z >= 0.42))
- CaChC1PQ4_Membrane [Membrane]: initial ((x >= (xC1PQ4 - (0.5 * dC1PQ4))) * (x <= (xC1PQ4 + (0.5 * dC1PQ4))) * (y >= (yC1PQ4 - (0.5 * dC1PQ4))) * (y <= (yC1PQ4 + (0.5 * dC1PQ4))) * (z >= 0.42))
- CaChC1PQ6_Membrane [Membrane]: initial ((x >= (xC1PQ6 - (0.5 * dC1PQ6))) * (x <= (xC1PQ6 + (0.5 * dC1PQ6))) * (y >= (yC1PQ6 - (0.5 * dC1PQ6))) * (y <= (yC1PQ6 + (0.5 * dC1PQ6))) * (z >= 0.42))
- CaChC1PQ5_Membrane [Membrane]: initial ((x >= (xC1PQ5 - (0.5 * dC1PQ5))) * (x <= (xC1PQ5 + (0.5 * dC1PQ5))) * (y >= (yC1PQ5 - (0.5 * dC1PQ5))) * (y <= (yC1PQ5 + (0.5 * dC1PQ5))) * (z >= 0.42))
- CaChC1PQ7_Membrane [Membrane]: initial ((x >= (xC1PQ7 - (0.5 * dC1PQ7))) * (x <= (xC1PQ7 + (0.5 * dC1PQ7))) * (y >= (yC1PQ7 - (0.5 * dC1PQ7))) * (y <= (yC1PQ7 + (0.5 * dC1PQ7))) * (z >= 0.42))
- CaChC1N1_Membrane [Membrane]: initial ((x >= (xC1N1 - (0.5 * dC1N1))) * (x <= (xC1N1 + (0.5 * dC1N1))) * (y >= (yC1N1 - (0.5 * dC1N1))) * (y <= (yC1N1 + (0.5 * dC1N1))) * (z >= 0.42))
- CaChC1N5_Membrane [Membrane]: initial ((x >= (xC1N5 - (0.5 * dC1N5))) * (x <= (xC1N5 + (0.5 * dC1N5))) * (y >= (yC1N5 - (0.5 * dC1N5))) * (y <= (yC1N5 + (0.5 * dC1N5))) * (z >= 0.42))
- CaChC1R1_Membrane [Membrane]: initial ((x >= (xC1R1 - (0.5 * dC1R1))) * (x <= (xC1R1 + (0.5 * dC1R1))) * (y >= (yC1R1 - (0.5 * dC1R1))) * (y <= (yC1R1 + (0.5 * dC1R1))) * (z >= 0.42))
- CaChC1N2_Membrane [Membrane]: initial ((x >= (xC1N2 - (0.5 * dC1N2))) * (x <= (xC1N2 + (0.5 * dC1N2))) * (y >= (yC1N2 - (0.5 * dC1N2))) * (y <= (yC1N2 + (0.5 * dC1N2))) * (z >= 0.42))
- CaChC1N8_Membrane [Membrane]: initial ((x >= (xC1N8 - (0.5 * dC1N8))) * (x <= (xC1N8 + (0.5 * dC1N8))) * (y >= (yC1N8 - (0.5 * dC1N8))) * (y <= (yC1N8 + (0.5 * dC1N8))) * (z >= 0.42))
- CaChC1N7_Membrane [Membrane]: initial ((x >= (xC1N7 - (0.5 * dC1N7))) * (x <= (xC1N7 + (0.5 * dC1N7))) * (y >= (yC1N7 - (0.5 * dC1N7))) * (y <= (yC1N7 + (0.5 * dC1N7))) * (z >= 0.42))
- CaChC1N4_Membrane [Membrane]: initial ((x >= (xC1N4 - (0.5 * dC1N4))) * (x <= (xC1N4 + (0.5 * dC1N4))) * (y >= (yC1N4 - (0.5 * dC1N4))) * (y <= (yC1N4 + (0.5 * dC1N4))) * (z >= 0.42))
- CaChC1N6_Membrane [Membrane]: initial ((x >= (xC1N6 - (0.5 * dC1N6))) * (x <= (xC1N6 + (0.5 * dC1N6))) * (y >= (yC1N6 - (0.5 * dC1N6))) * (y <= (yC1N6 + (0.5 * dC1N6))) * (z >= 0.42))
- CaChC1N3_Membrane [Membrane]: initial ((x >= (xC1N3 - (0.5 * dC1N3))) * (x <= (xC1N3 + (0.5 * dC1N3))) * (y >= (yC1N3 - (0.5 * dC1N3))) * (y <= (yC1N3 + (0.5 * dC1N3))) * (z >= 0.42))
- CaChC2N3_Membrane [Membrane]: initial ((x >= (xC2N3 - (0.5 * dC2N3))) * (x <= (xC2N3 + (0.5 * dC2N3))) * (y >= (yC2N3 - (0.5 * dC2N3))) * (y <= (yC2N3 + (0.5 * dC2N3))) * (z >= 0.42))
- CaChC2N1_Membrane [Membrane]: initial ((x >= (xC2N1 - (0.5 * dC2N1))) * (x <= (xC2N1 + (0.5 * dC2N1))) * (y >= (yC2N1 - (0.5 * dC2N1))) * (y <= (yC2N1 + (0.5 * dC2N1))) * (z >= 0.42))
- CaChC2N8_Membrane [Membrane]: initial ((x >= (xC2N8 - (0.5 * dC2N8))) * (x <= (xC2N8 + (0.5 * dC2N8))) * (y >= (yC2N8 - (0.5 * dC2N8))) * (y <= (yC2N8 + (0.5 * dC2N8))) * (z >= 0.42))
- CaChC2N7_Membrane [Membrane]: initial ((x >= (xC2N7 - (0.5 * dC2N7))) * (x <= (xC2N7 + (0.5 * dC2N7))) * (y >= (yC2N7 - (0.5 * dC2N7))) * (y <= (yC2N7 + (0.5 * dC2N7))) * (z >= 0.42))
- CaChC2N4_Membrane [Membrane]: initial ((x >= (xC2N4 - (0.5 * dC2N4))) * (x <= (xC2N4 + (0.5 * dC2N4))) * (y >= (yC2N4 - (0.5 * dC2N4))) * (y <= (yC2N4 + (0.5 * dC2N4))) * (z >= 0.42))
- CaChC2PQ7_Membrane [Membrane]: initial ((x >= (xC2PQ7 - (0.5 * dC2PQ7))) * (x <= (xC2PQ7 + (0.5 * dC2PQ7))) * (y >= (yC2PQ7 - (0.5 * dC2PQ7))) * (y <= (yC2PQ7 + (0.5 * dC2PQ7))) * (z >= 0.42))
- CaChC2N5_Membrane [Membrane]: initial ((x >= (xC2N5 - (0.5 * dC2N5))) * (x <= (xC2N5 + (0.5 * dC2N5))) * (y >= (yC2N5 - (0.5 * dC2N5))) * (y <= (yC2N5 + (0.5 * dC2N5))) * (z >= 0.42))
- CaChC2PQ5_Membrane [Membrane]: initial ((x >= (xC2PQ5 - (0.5 * dC2PQ5))) * (x <= (xC2PQ5 + (0.5 * dC2PQ5))) * (y >= (yC2PQ5 - (0.5 * dC2PQ5))) * (y <= (yC2PQ5 + (0.5 * dC2PQ5))) * (z >= 0.42))
- CaChC2N2_Membrane [Membrane]: initial ((x >= (xC2N2 - (0.5 * dC2N2))) * (x <= (xC2N2 + (0.5 * dC2N2))) * (y >= (yC2N2 - (0.5 * dC2N2))) * (y <= (yC2N2 + (0.5 * dC2N2))) * (z >= 0.42))
- CaChC2PQ2_Membrane [Membrane]: initial ((x >= (xC2PQ2 - (0.5 * dC2PQ2))) * (x <= (xC2PQ2 + (0.5 * dC2PQ2))) * (y >= (yC2PQ2 - (0.5 * dC2PQ2))) * (y <= (yC2PQ2 + (0.5 * dC2PQ2))) * (z >= 0.42))
- CaChC2PQ3_Membrane [Membrane]: initial ((x >= (xC2PQ3 - (0.5 * dC2PQ3))) * (x <= (xC2PQ3 + (0.5 * dC2PQ3))) * (y >= (yC2PQ3 - (0.5 * dC2PQ3))) * (y <= (yC2PQ3 + (0.5 * dC2PQ3))) * (z >= 0.42))
- CaChC2PQ1_Membrane [Membrane]: initial ((x >= (xC2PQ1 - (0.5 * dC2PQ1))) * (x <= (xC2PQ1 + (0.5 * dC2PQ1))) * (y >= (yC2PQ1 - (0.5 * dC2PQ1))) * (y <= (yC2PQ1 + (0.5 * dC2PQ1))) * (z >= 0.42))
- CaChC2PQ4_Membrane [Membrane]: initial ((x >= (xC2PQ4 - (0.5 * dC2PQ4))) * (x <= (xC2PQ4 + (0.5 * dC2PQ4))) * (y >= (yC2PQ4 - (0.5 * dC2PQ4))) * (y <= (yC2PQ4 + (0.5 * dC2PQ4))) * (z >= 0.42))
- CaChC2R1_Membrane [Membrane]: initial ((x >= (xC2R1 - (0.5 * dC2R1))) * (x <= (xC2R1 + (0.5 * dC2R1))) * (y >= (yC2R1 - (0.5 * dC2R1))) * (y <= (yC2R1 + (0.5 * dC2R1))) * (z >= 0.42))
- CaChC2PQ6_Membrane [Membrane]: initial ((x >= (xC2PQ6 - (0.5 * dC2PQ6))) * (x <= (xC2PQ6 + (0.5 * dC2PQ6))) * (y >= (yC2PQ6 - (0.5 * dC2PQ6))) * (y <= (yC2PQ6 + (0.5 * dC2PQ6))) * (z >= 0.42))
- CaChC2N6_Membrane [Membrane]: initial ((x >= (xC2N6 - (0.5 * dC2N6))) * (x <= (xC2N6 + (0.5 * dC2N6))) * (y >= (yC2N6 - (0.5 * dC2N6))) * (y <= (yC2N6 + (0.5 * dC2N6))) * (z >= 0.42))

Reactions
1. EnB2 reaction: EnB2 [cytosol] + Ca [cytosol] <=> CaEnB2 [cytosol]
   rate = (((Kf * EnB2) * Ca) - (Kr * CaEnB2))
   with Kf = 11 s-1.uM-1, Kr = 2.607 s-1
   in cytosol
2. (ddd): CaNtNrCaCtCr [cytosol] + Ca [cytosol] <=> CaNtNrCaCrCaCr [cytosol]
   rate = (((Kf * CaNtNrCaCtCr) * Ca) - (Kr * CaNtNrCaCrCaCr))
   with Kf = 25 s-1.uM-1, Kr = 13 s-1
   in cytosol
3. (aaa): NtNtCaCrCaCr [cytosol] + Ca [cytosol] <=> CaNtNrCaCrCaCr [cytosol]
   rate = (((Kf * NtNtCaCrCaCr) * Ca) - (Kr * CaNtNrCaCrCaCr))
   with Kf = 1540 s-1.uM-1, Kr = 160000 s-1
   in cytosol
4. (bb): CaNtNrCtCt [cytosol] + Ca [cytosol] <=> CaNrCaNrCtCt [cytosol]
   rate = (((Kf * CaNtNrCtCt) * Ca) - (Kr * CaNrCaNrCtCt))
   with Kf = 32000 s-1.uM-1, Kr = 44000 s-1
   in cytosol
5. (dd): NtNtCaCtCr [cytosol] + Ca [cytosol] <=> NtNtCaCrCaCr [cytosol]
   rate = (((Kf * NtNtCaCtCr) * Ca) - (Kr * NtNtCaCrCaCr))
   with Kf = 25 s-1.uM-1, Kr = 13 s-1
   in cytosol
6. (bbb): CaNtNrCaCtCr [cytosol] + Ca [cytosol] <=> CaNrCaNrCaCtCr [cytosol]
   rate = (((Kf * CaNtNrCaCtCr) * Ca) - (Kr * CaNrCaNrCaCtCr))
   with Kf = 32000 s-1.uM-1, Kr = 44000 s-1
   in cytosol
7. (dddd): Ca [cytosol] + CaNrCaNrCaCtCr [cytosol] <=> CaNrCaNrCaCrCaCr [cytosol]
   rate = (((Kf * Ca) * CaNrCaNrCaCtCr) - (Kr * CaNrCaNrCaCrCaCr))
   with Kf = 25 s-1.uM-1, Kr = 13 s-1
   in cytosol
8. (A): ntntctct [cytosol] + Ca [cytosol] <=> Cantnrctct [cytosol]
   rate = (((Kf * ntntctct) * Ca) - (Kr * Cantnrctct))
   with Kf = 1540 s-1.uM-1, Kr = 160000 s-1
   in cytosol
9. (cc): Ca [cytosol] + CaNtNrCtCt [cytosol] <=> CaNtNrCaCtCr [cytosol]
   rate = (((Kf * Ca) * CaNtNrCtCt) - (Kr * CaNtNrCaCtCr))
   with Kf = 168 s-1.uM-1, Kr = 2600 s-1
   in cytosol
10. (a): NtNtCtCt [cytosol] + Ca [cytosol] <=> CaNtNrCtCt [cytosol]
   rate = (((Kf * NtNtCtCt) * Ca) - (Kr * CaNtNrCtCt))
   with Kf = 1540 s-1.uM-1, Kr = 160000 s-1
   in cytosol
11. (C): ntntctct [cytosol] + Ca [cytosol] <=> ntntCactcr [cytosol]
   rate = (((Kf * ntntctct) * Ca) - (Kr * ntntCactcr))
   with Kf = 168 s-1.uM-1, Kr = 2600 s-1
   in cytosol
12. (CCC): CanrCanrctct [cytosol] + Ca [cytosol] <=> CanrCanrCactcr [cytosol]
   rate = (((Kf * CanrCanrctct) * Ca) - (Kr * CanrCanrCactcr))
   with Kf = 168 s-1.uM-1, Kr = 2600 s-1
   in cytosol
13. (BB): Ca [cytosol] + Cantnrctct [cytosol] <=> CanrCanrctct [cytosol]
   rate = (((Kf * Ca) * Cantnrctct) - (Kr * CanrCanrctct))
   with Kf = 32000 s-1.uM-1, Kr = 44000 s-1
   in cytosol
14. (CC): Ca [cytosol] + Cantnrctct [cytosol] <=> CantnrCactcr [cytosol]
   rate = (((Kf * Ca) * Cantnrctct) - (Kr * CantnrCactcr))
   with Kf = 168 s-1.uM-1, Kr = 2600 s-1
   in cytosol
15. (BBB): CantnrCactcr [cytosol] + Ca [cytosol] <=> CanrCanrCactcr [cytosol]
   rate = (((Kf * CantnrCactcr) * Ca) - (Kr * CanrCanrCactcr))
   with Kf = 32000 s-1.uM-1, Kr = 44000 s-1
   in cytosol
16. (DDD): CantnrCactcr [cytosol] + Ca [cytosol] <=> CantnrCacrCacr [cytosol]
   rate = (((Kf * CantnrCactcr) * Ca) - (Kr * CantnrCacrCacr))
   with Kf = 25 s-1.uM-1, Kr = 13 s-1
   in cytosol
17. (AAA): ntntCacrCacr [cytosol] + Ca [cytosol] <=> CantnrCacrCacr [cytosol]
   rate = (((Kf * ntntCacrCacr) * Ca) - (Kr * CantnrCacrCacr))
   with Kf = 1540 s-1.uM-1, Kr = 160000 s-1
   in cytosol
18. (BBBB): CantnrCacrCacr [cytosol] + Ca [cytosol] <=> CanrCanrCacrCacr [cytosol]
   rate = (((Kf * CantnrCacrCacr) * Ca) - (Kr * CanrCanrCacrCacr))
   with Kf = 32000 s-1.uM-1, Kr = 44000 s-1
   in cytosol
19. r2: ntntCacrCacr [cytosol] <=> NtNtCaCrCaCr [cytosol]
   rate = ((Kf * ntntCacrCacr) - (Kr * NtNtCaCrCaCr))
   with Kf = 1e+06 s-1, Kr = 0 s-1
   in cytosol
20. (ccc): Ca [cytosol] + CaNrCaNrCtCt [cytosol] <=> CaNrCaNrCaCtCr [cytosol]
   rate = (((Kf * Ca) * CaNrCaNrCtCt) - (Kr * CaNrCaNrCaCtCr))
   with Kf = 168 s-1.uM-1, Kr = 2600 s-1
   in cytosol
21. EnB1 reaction: EnB1 [cytosol] + Ca [cytosol] <=> CaEnB1 [cytosol]
   rate = (((Kf * EnB1) * Ca) - (Kr * CaEnB1))
   with Kf = 87 s-1.uM-1, Kr = 35.757 s-1
   in cytosol
22. (bbbb): Ca [cytosol] + CaNtNrCaCrCaCr [cytosol] <=> CaNrCaNrCaCrCaCr [cytosol]
   rate = (((Kf * Ca) * CaNtNrCaCrCaCr) - (Kr * CaNrCaNrCaCrCaCr))
   with Kf = 32000 s-1.uM-1, Kr = 44000 s-1
   in cytosol
23. (c): NtNtCtCt [cytosol] + Ca [cytosol] <=> NtNtCaCtCr [cytosol]
   rate = (((Kf * NtNtCtCt) * Ca) - (Kr * NtNtCaCtCr))
   with Kf = 168 s-1.uM-1, Kr = 2600 s-1
   in cytosol
24. (aa): NtNtCaCtCr [cytosol] + Ca [cytosol] <=> CaNtNrCaCtCr [cytosol]
   rate = (((Kf * NtNtCaCtCr) * Ca) - (Kr * CaNtNrCaCtCr))
   with Kf = 1540 s-1.uM-1, Kr = 160000 s-1
   in cytosol
25. (AA): ntntCactcr [cytosol] + Ca [cytosol] <=> CantnrCactcr [cytosol]
   rate = (((Kf * ntntCactcr) * Ca) - (Kr * CantnrCactcr))
   with Kf = 1540 s-1.uM-1, Kr = 160000 s-1
   in cytosol
26. (DD): ntntCactcr [cytosol] + Ca [cytosol] <=> ntntCacrCacr [cytosol]
   rate = (((Kf * ntntCactcr) * Ca) - (Kr * ntntCacrCacr))
   with Kf = 25 s-1.uM-1, Kr = 13 s-1
   in cytosol
27. r0: CanrCanrCacrCacr [cytosol] <=> CaNrCaNrCaCrCaCr [cytosol]
   rate = ((Kf * CanrCanrCacrCacr) - (Kr * CaNrCaNrCaCrCaCr))
   with Kf = 1e+06 s-1, Kr = 0 s-1
   in cytosol
28. r1: CantnrCacrCacr [cytosol] <=> CaNtNrCaCrCaCr [cytosol]
   rate = ((Kf * CantnrCacrCacr) - (Kr * CaNtNrCaCrCaCr))
   with Kf = 1e+06 s-1, Kr = 0 s-1
   in cytosol
29. Ca to ATP binding: Ca [cytosol] + ATP [cytosol] <=> ATPCa [cytosol]
   rate = (((Kf * Ca) * ATP) - (Kr * ATPCa))
   with Kf = 500 s-1.uM-1, Kr = 100000 s-1
   in cytosol
30. (DDDD): CanrCanrCactcr [cytosol] + Ca [cytosol] <=> CanrCanrCacrCacr [cytosol]
   rate = (((Kf * CanrCanrCactcr) * Ca) - (Kr * CanrCanrCacrCacr))
   with Kf = 25 s-1.uM-1, Kr = 13 s-1
   in cytosol
31. Membrane Extrusion pump: Ca_extracellular [extracellular] <=> Ca [cytosol]
   modifier: pump [Membrane] (raises the rate)
   rate = - (pump * beta * krem * (Ca - Ca_rest) / adjust)
   with Ca_rest = 0.05 uM
   in Membrane
32. Cluster1_PQ1: Ca_extracellular [extracellular] <=> Ca [cytosol]
   modifier: CaChC1PQ1_Membrane [Membrane]
   rate = CaChC1PQ1_Membrane * ((956.7024366713058*t+-0.48629439174698064)*(t>=0.0006142256090462471)*(t<0.0006627054936025356)) + ((851.140668275286*t+-0.4137963839233906)*(t>=0.0006810938615272745)*(t<0.0008127093970969329))
   in Membrane
33. Cluster1_PQ2: Ca_extracellular [extracellular] <=> Ca [cytosol]
   modifier: CaChC1PQ2_Membrane [Membrane]
   rate = CaChC1PQ2_Membrane * 0.0
   in Membrane
34. Cluster1_PQ3: Ca_extracellular [extracellular] <=> Ca [cytosol]
   modifier: CaChC1PQ3_Membrane [Membrane]
   rate = CaChC1PQ3_Membrane * 0.0
   in Membrane
35. Cluster1_PQ4: Ca_extracellular [extracellular] <=> Ca [cytosol]
   modifier: CaChC1PQ4_Membrane [Membrane]
   rate = CaChC1PQ4_Membrane * 0.0
   in Membrane
36. Cluster1_PQ6: Ca_extracellular [extracellular] <=> Ca [cytosol]
   modifier: CaChC1PQ6_Membrane [Membrane]
   rate = CaChC1PQ6_Membrane * ((557.3431796487071*t+-0.23402876550861335)*(t>=0.0004929112945260386)*(t<0.0006330388299284509)) + ((977.5297576903939*t+-0.5000858624051242)*(t>=0.0006358037950525203)*(t<0.0007119769599698125))
   in Membrane
37. Cluster1_PQ5: Ca_extracellular [extracellular] <=> Ca [cytosol]
   modifier: CaChC1PQ5_Membrane [Membrane]
   rate = CaChC1PQ5_Membrane * ((472.70685744197687*t+-0.17328099469062058)*(t>=0.0004668738969434288)*(t<0.0006475853895157778))
   in Membrane
38. Cluster1_PQ7: Ca_extracellular [extracellular] <=> Ca [cytosol]
   modifier: CaChC1PQ7_Membrane [Membrane]
   rate = CaChC1PQ7_Membrane * ((988.1999999999823*t+-0.5071679999999883)*(t>=0.0006600073559052262)*(t<0.0006632420524776612))
   in Membrane
39. Cluster1_N1: Ca_extracellular [extracellular] <=> Ca [cytosol]
   modifier: CaChC1N1_Membrane [Membrane]
   rate = CaChC1N1_Membrane * 0.0
   in Membrane
40. Cluster1_N5: Ca_extracellular [extracellular] <=> Ca [cytosol]
   modifier: CaChC1N5_Membrane [Membrane]
   rate = CaChC1N5_Membrane * 0.0
   in Membrane
41. Cluster1_R1: Ca_extracellular [extracellular] <=> Ca [cytosol]
   modifier: CaChC1R1_Membrane [Membrane]
   rate = CaChC1R1_Membrane * 0.0
   in Membrane
42. Cluster1_N2: Ca_extracellular [extracellular] <=> Ca [cytosol]
   modifier: CaChC1N2_Membrane [Membrane]
   rate = CaChC1N2_Membrane * 0.0
   in Membrane
43. Cluster1_N8: Ca_extracellular [extracellular] <=> Ca [cytosol]
   modifier: CaChC1N8_Membrane [Membrane]
   rate = CaChC1N8_Membrane * 0.0
   in Membrane
44. Cluster1_N7: Ca_extracellular [extracellular] <=> Ca [cytosol]
   modifier: CaChC1N7_Membrane [Membrane]
   rate = CaChC1N7_Membrane * 0.0
   in Membrane
45. Cluster1_N4: Ca_extracellular [extracellular] <=> Ca [cytosol]
   modifier: CaChC1N4_Membrane [Membrane]
   rate = CaChC1N4_Membrane * ((473.3517463471557*t+-0.1686783868808645)*(t>=0.0006574522332499718)*(t<0.001115964539186264))
   in Membrane
46. Cluster1_N6: Ca_extracellular [extracellular] <=> Ca [cytosol]
   modifier: CaChC1N6_Membrane [Membrane]
   rate = CaChC1N6_Membrane * 0.0
   in Membrane
47. Cluster1_N3: Ca_extracellular [extracellular] <=> Ca [cytosol]
   modifier: CaChC1N3_Membrane [Membrane]
   rate = CaChC1N3_Membrane * ((274.7380884779671*t+-0.10006205334992105)*(t>=0.0005185277429545307)*(t<0.0005301311869444677)) + ((447.21965320773205*t+-0.19152688403866433)*(t>=0.0005303770321665893)*(t<0.0005538919892533359)) + ((644.7767464427494*t+-0.30103339366446846)*(t>=0.000554775401599461)*(t<0.0005781369643500893)) + ((921.5922250281938*t+-0.46108167738731326)*(t>=0.0005781934092410069)*(t<0.0006925651960181658)) + ((764.3790209742208*t+-0.35210508071378266)*(t>=0.0006930170255072457)*(t<0.0008595149584758556)) + ((213.88721425958553*t+0.12127168153465737)*(t>=0.000860290852170875)*(t<0.001113563558378313))
   in Membrane
48. Cluster2_N3: Ca_extracellular [extracellular] <=> Ca [cytosol]
   modifier: CaChC2N3_Membrane [Membrane]
   rate = CaChC2N3_Membrane * ((878.4786264617574*t+-0.4349919542011567)*(t>=0.0005715413002097957)*(t<0.0008079773207338538))
   in Membrane
49. Cluster2_N1: Ca_extracellular [extracellular] <=> Ca [cytosol]
   modifier: CaChC2N1_Membrane [Membrane]
   rate = CaChC2N1_Membrane * 0.0
   in Membrane
50. Cluster2_N8: Ca_extracellular [extracellular] <=> Ca [cytosol]
   modifier: CaChC2N8_Membrane [Membrane]
   rate = CaChC2N8_Membrane * 0.0
   in Membrane
51. Cluster2_N7: Ca_extracellular [extracellular] <=> Ca [cytosol]
   modifier: CaChC2N7_Membrane [Membrane]
   rate = CaChC2N7_Membrane * ((938.0975239260258*t+-0.47437918340722623)*(t>=0.0006541856103089448)*(t<0.0007617414444624082)) + ((564.7772658921252*t+-0.18972364057011684)*(t>=0.0007628403005320299)*(t<0.0009187656239886331))
   in Membrane
52. Cluster2_N4: Ca_extracellular [extracellular] <=> Ca [cytosol]
   modifier: CaChC2N4_Membrane [Membrane]
   rate = CaChC2N4_Membrane * ((809.5916620868527*t+-0.3864068671177123)*(t>=0.0005364430335186196)*(t<0.0006760016597937339)) + ((866.2730697930792*t+-0.419665624223298)*(t>=0.0007314025904083738)*(t<0.0007616971234683181))
   in Membrane
53. Cluster2_PQ7: Ca_extracellular [extracellular] <=> Ca [cytosol]
   modifier: CaChC2PQ7_Membrane [Membrane]
   rate = CaChC2PQ7_Membrane * 0.0
   in Membrane
54. Cluster2_N5: Ca_extracellular [extracellular] <=> Ca [cytosol]
   modifier: CaChC2N5_Membrane [Membrane]
   rate = CaChC2N5_Membrane * 0.0
   in Membrane
55. Cluster2_PQ5: Ca_extracellular [extracellular] <=> Ca [cytosol]
   modifier: CaChC2PQ5_Membrane [Membrane]
   rate = CaChC2PQ5_Membrane * 0.0
   in Membrane
56. Cluster2_N2: Ca_extracellular [extracellular] <=> Ca [cytosol]
   modifier: CaChC2N2_Membrane [Membrane]
   rate = CaChC2N2_Membrane * 0.0
   in Membrane
57. Cluster2_PQ2: Ca_extracellular [extracellular] <=> Ca [cytosol]
   modifier: CaChC2PQ2_Membrane [Membrane]
   rate = CaChC2PQ2_Membrane * ((509.06410319582267*t+-0.16563126833014194)*(t>=0.00044455405142756923)*(t<0.0007140759316952747)) + ((757.7854745866647*t+-0.3432203901465432)*(t>=0.0007141657922015764)*(t<0.0008459518735742407)) + ((465.61227741783125*t+-0.095769324869526)*(t>=0.0008500221888058455)*(t<0.0008904685184069305))
   in Membrane
58. Cluster2_PQ3: Ca_extracellular [extracellular] <=> Ca [cytosol]
   modifier: CaChC2PQ3_Membrane [Membrane]
   rate = CaChC2PQ3_Membrane * 0.0
   in Membrane
59. Cluster2_PQ1: Ca_extracellular [extracellular] <=> Ca [cytosol]
   modifier: CaChC2PQ1_Membrane [Membrane]
   rate = CaChC2PQ1_Membrane * 0.0
   in Membrane
60. Cluster2_PQ4: Ca_extracellular [extracellular] <=> Ca [cytosol]
   modifier: CaChC2PQ4_Membrane [Membrane]
   rate = CaChC2PQ4_Membrane * ((890.6428077097121*t+-0.43999130129028385)*(t>=0.0006886809063127735)*(t<0.0007799766742748736))
   in Membrane
61. Cluster2_R1: Ca_extracellular [extracellular] <=> Ca [cytosol]
   modifier: CaChC2R1_Membrane [Membrane]
   rate = CaChC2R1_Membrane * ((-157.28324144966422*t+0.12407419033067085)*(t>=0.00045747949315280207)*(t<0.0005188547911084852)) + ((299.0258113830236*t+-0.11277908148937399)*(t>=0.0005201210054116176)*(t<0.0015918876008989185))
   in Membrane
62. Cluster2_PQ6: Ca_extracellular [extracellular] <=> Ca [cytosol]
   modifier: CaChC2PQ6_Membrane [Membrane]
   rate = CaChC2PQ6_Membrane * ((956.2060058630526*t+-0.4864618145074898)*(t>=0.0006434525303980152)*(t<0.0007462674025437928)) + ((328.00769447936614*t+-0.017526137282997983)*(t>=0.0007465119857770061)*(t<0.0011540746137435318))
   in Membrane
63. Cluster2_N6: Ca_extracellular [extracellular] <=> Ca [cytosol]
   modifier: CaChC2N6_Membrane [Membrane]
   rate = CaChC2N6_Membrane * ((928.4236772893906*t+-0.4675010990092327)*(t>=0.0005938447569150398)*(t<0.0006635888457509122)) + ((632.7205071165897*t+-0.271022706326739)*(t>=0.0006642984827462227)*(t<0.0009704189457135872))
   in Membrane

Parameters
d = 0.005 um; N = 1e+09 1; F = 96485.3 1; Ca_rest = 0.05 uM; Charge = 7.539e-05 1; h = 0.04 um; krem = 1500 s-1; beta = 0.089 um; adjust = 1 molecules.um-2; tmax = 0.0008125 s; A0 = 234730 1; sigma = 0.0001452 s
V0 = 0.122088 um3; CaM1_initial = 100 uM; CaM2_initial = 0 uM; deltAP = 0.02 s; q1 = 0 s; q2 = 0.02 s; mem1 = 1 1; mem2 = 1 1; rd = 0.06 uM; dC1PQ1 = 0.01 um; dC1PQ3 = 0.01 um; dC1PQ6 = 0.01 um
dC1PQ4 = 0.01 um; dC1PQ5 = 0.01 um; dC1PQ7 = 0.01 um; dC1PQ2 = 0.01 um; dC1N1 = 0.01 um; dC1N5 = 0.01 um; dC1R1 = 0.01 um; dC1N2 = 0.01 um; dC1N8 = 0.01 um; dC1N7 = 0.01 um; dC1N4 = 0.01 um; dC1N6 = 0.01 um
dC1N3 = 0.01 um; dC2N3 = 0.01 um; dC2N1 = 0.01 um; dC2N8 = 0.01 um; dC2N7 = 0.01 um; dC2N4 = 0.01 um; dC2PQ7 = 0.01 um; dC2N5 = 0.01 um; dC2PQ5 = 0.01 um; dC2N2 = 0.01 um; dC2PQ2 = 0.01 um; dC2PQ3 = 0.01 um
dC2PQ1 = 0.01 um; dC2PQ4 = 0.01 um; dC2R1 = 0.01 um; dC2PQ6 = 0.01 um; dC2N6 = 0.01 um; xC1N1 = 0.00153197 um; xC1N2 = -0.00072767 um; xC1N3 = -0.0146543 um; xC1N4 = -0.00635712 um; xC1N5 = -0.0243727 um; xC1N6 = -0.00657682 um; xC1N7 = -0.0114685 um
xC1N8 = 0.0155832 um; yC1N1 = 0.101663 um; yC1N2 = 0.102508 um; yC1N3 = 0.0963497 um; yC1N4 = 0.0859421 um; yC1N5 = 0.0909187 um; yC1N6 = 0.0962765 um; yC1N7 = 0.0869703 um; yC1N8 = 0.0910606 um; yC1R1 = 0.11398 um; xC1R1 = 0.0202041 um; xC2R1 = 0.0190086 um
yC2R1 = -0.094448 um; xC2N1 = -0.0159498 um; xC2N2 = 0.0194721 um; xC2N3 = -0.0162896 um; xC2N4 = 0.00850622 um; xC2N5 = 0.00100672 um; xC2N6 = -0.00561204 um; xC2N7 = -0.00228144 um; xC2N8 = -0.0150329 um; yC2N1 = -0.0831766 um; yC2N2 = -0.10348 um; yC2N3 = -0.100751 um
yC2N4 = -0.108972 um; yC2N5 = -0.0834036 um; yC2N6 = -0.0787221 um; yC2N7 = -0.0984772 um; yC2N8 = -0.112411 um; xC2PQ1 = -0.0158092 um; xC2PQ2 = -0.0222111 um; xC2PQ3 = 0.00152802 um; xC2PQ4 = -0.00904438 um; xC2PQ5 = -0.0154533 um; xC2PQ6 = 0.00513432 um; xC2PQ7 = 4.40213e-05 um
yC2PQ1 = -0.108105 um; yC2PQ2 = -0.0932502 um; yC2PQ3 = -0.106544 um; yC2PQ4 = -0.0971237 um; yC2PQ5 = -0.0913511 um; yC2PQ6 = -0.118111 um; yC2PQ7 = -0.100334 um; xC1PQ1 = -0.00104306 um; xC1PQ2 = -0.0046851 um; xC1PQ3 = 0.00544859 um; xC1PQ4 = 0.0176679 um; xC1PQ5 = 0.00295383 um
xC1PQ6 = -0.00817498 um; xC1PQ7 = 0.00367909 um; yC1PQ1 = 0.0986126 um; yC1PQ2 = 0.102508 um; yC1PQ3 = 0.10315 um; yC1PQ4 = 0.0945178 um; yC1PQ5 = 0.0998376 um; yC1PQ6 = 0.0822765 um; yC1PQ7 = 0.094219 um